RHEA:24682: 5,10-methylenetetrahydromethanopterin + NADP(+) = 5,10-methenyl-5,6,7,8-tetrahydromethanopterin + NADPH

Left side:
- 5,10-methylenetetrahydromethanopterin [5,10-methylenetetrahydromethanopterin(3−)]: CHEBI:57818; formula C31H42N6O16P, charge -3; SMILES C[C@@H]1Nc2nc(N)[nH]c(=O)c2N2CN(c3ccc(C[C@H](O)[C@H](O)[C@H](O)CO[C@H]4O[C@H](COP(=O)([O-])O[C@@H](CCC(=O)[O-])C(=O)[O-])[C@@H](O)[C@H]4O)cc3)[C@H](C)[C@@H]12
- NADP(+) [NADP(3−)]: CHEBI:58349; formula C21H25N7O17P3, charge -3; SMILES NC(=O)c1ccc[n+]([C@@H]2O[C@H](COP(=O)([O-])OP(=O)([O-])OC[C@H]3O[C@@H](n4cnc5c(N)ncnc54)[C@H](OP(=O)([O-])[O-])[C@@H]3O)[C@@H](O)[C@H]2O)c1
Right side:
- 5,10-methenyl-5,6,7,8-tetrahydromethanopterin [5,10-(methanylylidene)tetrahydromethanopterin(2−)]: CHEBI:58337; formula C31H41N6O16P, charge -2; SMILES C[C@@H]1Nc2nc(N)[nH]c(=O)c2[N+]2=CN(c3ccc(C[C@H](O)[C@H](O)[C@H](O)CO[C@H]4O[C@H](COP(=O)([O-])O[C@@H](CCC(=O)[O-])C(=O)[O-])[C@@H](O)[C@H]4O)cc3)[C@H](C)[C@@H]12
- NADPH [NADPH(4−)]: CHEBI:57783; formula C21H26N7O17P3, charge -4; SMILES NC(=O)C1=CN([C@@H]2O[C@H](COP(=O)([O-])OP(=O)([O-])OC[C@H]3O[C@@H](n4cnc5c(N)ncnc54)[C@H](OP(=O)([O-])[O-])[C@@H]3O)[C@@H](O)[C@H]2O)C=CC1
Reaction SMILES (left to right): [H][C@]12[C@H](C)NC3=C(C(=O)NC(N)=N3)N1CN(C1=CC=C(C[C@H](O)[C@H](O)[C@H](O)CO[C@H]3O[C@H](COP(=O)([O-])O[C@@H](CCC(=O)[O-])C(=O)[O-])[C@@H](O)[C@H]3O)C=C1)[C@@H]2C.NC(=O)C1=CC=C[N+]([C@@H]2O[C@H](COP(=O)([O-])OP(=O)([O-])OC[C@H]3O[C@@H](N4C=NC5=C4N=CN=C5N)[C@H](OP(=O)([O-])[O-])[C@@H]3O)[C@@H](O)[C@H]2O)=C1>>[H][C@]12[C@H](C)NC3=C(C(=O)NC(N)=N3)[N+]1=CN(C1=CC=C(C[C@H](O)[C@H](O)[C@H](O)CO[C@H]3O[C@H](COP(=O)([O-])O[C@@H](CCC(=O)[O-])C(=O)[O-])[C@@H](O)[C@H]3O)C=C1)[C@@H]2C.NC(=O)C1=CN([C@@H]2O[C@H](COP(=O)([O-])OP(=O)([O-])OC[C@H]3O[C@@H](N4C=NC5=C4N=CN=C5N)[C@H](OP(=O)([O-])[O-])[C@@H]3O)[C@@H](O)[C@H]2O)C=CC1
Status: approved, chemically balanced.
Cross-references: KEGG R08059; MetaCyc RXN-2883

Enzymes curated in Swiss-Prot (2 proteins, 1 organisms):
- Methylorubrum extorquens (strain ATCC 14718 / DSM 1338 / JCM 2805 / NCIMB 9133 / AM1) (Methylobacterium extorquens): mtdB, NAD(P)-dependent methylenetetrahydromethanopterin dehydrogenase (O85012); mtdA, Bifunctional protein MdtA (P55818; experimental; PMID:9765566)

Literature: PMID:12176390, PMID:9765566
